(4S)-5-Hydroxy-2,4-dioxopentanoate (cpd12723) in ModelSEED biochemistry

formula C5H5O5, charge -1, mass 0.0; SMILES O=C(CO)CC(=O)C(=O)[O-]; InChIKey PHPQIPPBBQUFII-UHFFFAOYSA-M

Synonyms: 5-Hydroxy-2,4-dioxopentanoate; 5-hydroxy-2,4-dioxopentanoate; 5-hydroxy-2,4-dioxovalerate

KEGG C05406; MetaCyc 5-OH-2-4-DIOXOPENTANOATE

Formed in:
- NAD + 2-Dehydro-3-deoxy-D-pentonate <=> NADH + H+ + (4S)-5-Hydroxy-2,4-dioxopentanoate (rxn06670, EC 1.1.1.-)
- NAD + 2-dehydro-3-deoxy-L-arabinonate <=> NADH + H+ + (4S)-5-Hydroxy-2,4-dioxopentanoate (rxn57791)
Consumed in:
- H2O + (4S)-5-Hydroxy-2,4-dioxopentanoate => Pyruvate + H+ + Glycolate (rxn05974, EC 3.7.1.-)